Organism: Homo sapiens

Complexes listed under this subunit:
[this subunit] x2 [PDB; PDB:4q80, PDB:4q7x]

Subunit: PRSS57